MNXR121146: reaction in the MetaNetX namespace

Reaction: glycine betaine (MNXM289) + 2 e(-) (MNXM861) = betaine aldehyde hydrate (MNXM7131)
Not balanced or not checked.
Compounds:
- glycine betaine (MNXM289; chebi:17750), C5H11NO2, charge 0, SMILES C[N+](C)(C)CC(=O)[O-]
- e(-) (MNXM861; chebi:10545)
- betaine aldehyde hydrate (MNXM7131; chebi:15870), C5H14NO2, charge 1, SMILES C[N+](C)(C)CC(O)O

The same reaction in each source database:
- MetaCyc RXN-17759: glycine betaine + 3 H+ + 2 E- => betaine aldehyde hydrate
- ModelSEED rxn46779: 3 H+ + BET + 2 e- = Betaine aldehyde hydrate
